Reaction: 2 H(+) + NADPH + octanoate = octanal + NADP(+) + H2O
Mass and charge balanced.

The same reaction in each source database:
- Rhea: octanal + NADP(+) + H2O = octanoate + NADPH + 2 H(+)
- SABIO-RK: H2O + NADP+ + 1-Octanal = H+ + NADPH + Octanoate
- ModelSEED: H2O + NADP + 1-Octanal = NADPH + 2 H+ + octanoate

Names: aldehyde dehydrogenase [NAD(P)+]; ALDEHYDE-DEHYDROGENASE-NADORNOP+-RXN.c.metaexp.CPD-195_CPD-371_NADP_NADPH; ALDH; aldehyde:NAD(P)+ oxidoreductase; aldehyde dehydrogenase (NAD(+)); aldehyde dehydrogenase [NAD(P)(+)]
EC numbers: 1.2.1.3 (aldehyde dehydrogenase (NAD(+))); 1.2.1.5 (aldehyde dehydrogenase [NAD(P)(+)])
Source identifiers: Rhea 59904, SABIO-RK 7335, ModelSEED rxn36495
MetaNetX MNXR133380
